SBML model, repository biomodels-net/path2models: Long-term depression

Organism: Homo sapiens
Annotated as: KEGG hsa04730, GO:0048169

Model of “Long-term depression” in “Homo sapiens (human)”
Cerebellar long-term depression (LTD), thought to be a molecular and cellular basis for cerebellar learning, is a process involving a decrease in the synaptic strength between parallel fiber (PF) and Purkinje cells (PCs) induced by the conjunctive activation of PFs and climbing fiber (CF). Multiple signal transduction pathways have been shown to be involved in this process. Activation of PFs terminating on spines in dendritic branchlets leads to glutamate release and activation of both AMPA and mGluRs. Activation of CFs, which make multiple synaptic contacts on proximal dendrites, also via AMPA receptors, opens voltage-gated calcium channels (VGCCs) and causes a generalized influx of calcium. These cellular signals, generated from two different synaptic origins, trigger a cascade of events culminating in a phosphorylation-dependent, long-term reduction in AMPA receptor sensitivity at the PF-PC synapse. This may take place either through receptor internalization and/or through receptor desensitization.
Original Entry
KGML comment: “Creation date: May 16, 2011 18:53:32 +0900 (GMT+09:00)”
KGML version was: 0.71

Compartments: Long-term depression (size 1)

Species
- PLCB: symbol qual_PLCB; KEGG hsa:23236; KEGG hsa:5330; KEGG hsa:5331; KEGG hsa:5332; GeneID 23236; GeneID 5330; GeneID 5331; GeneID 5332. Original Kegg Entry Description for “PLCB1, EIEE12, FLJ45792, PI-PLC, PLC-154, PLC-I, PLC154, PLCB1A, PLCB1B”: phospholipase C, beta 1 (phosphoinositide-specific) (EC:3.1.4.11) Description for “PLCB2, FLJ38135”: phospholipase C, beta 2 (EC:3.1.4.11) Description for “PLCB3, FLJ37084”: phospholipase C, beta 3 (phosphatidylinositol-specific) (EC:3.1.4.11) Description for “PLCB4, FLJ16169, PI-PLC”: phospholipase C, beta 4 (EC:3.1.4.11)
- GNA: symbol qual_GNA; KEGG hsa:2767; KEGG hsa:2776; GeneID 2767; GeneID 2776; OMIM:139313; OMIM:600998; Ensembl ENSG00000088256; Ensembl ENSG00000156052. Original Kegg Entry Description for “GNA11, GNA-11”: guanine nucleotide binding protein (G protein), alpha 11 (Gq class) Description for “GNAQ, G-ALPHA-q, GAQ”: guanine nucleotide binding protein (G protein), q polypeptide
- GRIA: symbol qual_GRIA; KEGG hsa:2890; KEGG hsa:2891; KEGG hsa:2892; GeneID 2890; GeneID 2891; GeneID 2892; OMIM:138248; OMIM:138247. Original Kegg Entry Description for “GRIA1, GLUH1, GLUR1, GLURA, GluA1, HBGR1, MGC133252”: glutamate receptor, ionotropic, AMPA 1 Description for “GRIA2, GLUR2, GLURB, GluA2, GluR-K2, HBGR2”: glutamate receptor, ionotropic, AMPA 2 Description for “GRIA3, GLUR-C, GLUR-K3, GLUR3, GLURC, GluA3, MRX94”: glutamate receptor, ionotrophic, AMPA 3
- RYR1: symbol qual_RYR1; KEGG hsa:6261; GeneID 6261; OMIM:180901; Ensembl ENSG00000196218; UniProt P21817 RYR1; hgnc HGNC:10483. Original Kegg Entry Description for “RYR1, CCO, MHS, MHS1, RYDR, RYR, RYR-1, SKRR”: ryanodine receptor 1 (skeletal)
- PLA2G10: symbol qual_PLA2G10; KEGG hsa:100137049; KEGG hsa:123745; KEGG hsa:26279; KEGG hsa:30814; KEGG hsa:391013; KEGG hsa:50487; KEGG hsa:5319; KEGG hsa:5320. Original Kegg Entry Description for “PLA2G4B, DKFZp686N12131, FLJ17693, FLJ42498, FLJ53173, HsT16992, cPLA2-beta”: phospholipase A2, group IVB (cytosolic) (EC:3.1.1.4) Description for “PLA2G4E, FLJ45651, MGC126633, MGC126661”: phospholipase A2, group IVE (EC:3.1.1.4) Description for “PLA2G2D, SPLASH, sPLA2S”: phospholipase A2, group IID (EC:3.1.1.4) Description for “PLA2G2E”: phospholipase A2, group IIE (EC:3.1.1.4) Description for “PLA2G2C”: phospholipase A2, group IIC (EC:3.1.1.4) Description for “PLA2G3, GIII-SPLA2, SPLA2III”: phospholipase A2, group III (EC:3.1.1.4) Description for “PLA2G1
- GNA: symbol qual_GNA_1; KEGG hsa:10672; KEGG hsa:2768; KEGG hsa:2770; KEGG hsa:2771; KEGG hsa:2773; KEGG hsa:2775; KEGG hsa:2778; KEGG hsa:2781. Original Kegg Entry Description for “GNA13, G13, MGC46138”: guanine nucleotide binding protein (G protein), alpha 13 Description for “GNA12, MGC104623, MGC99644, NNX3, RMP, gep”: guanine nucleotide binding protein (G protein) alpha 12 Description for “GNAI1, Gi”: guanine nucleotide binding protein (G protein), alpha inhibiting activity polypeptide 1 Description for “GNAI2, GIP, GNAI2B, H_LUCA15.1, H_LUCA16.1”: guanine nucleotide binding protein (G protein), alpha inhibiting activity polypeptide 2 Description for “GNAI3, 87U6, FLJ26559”: guanine nucleotide binding protein (G protein), alpha inh
- NOS1: symbol qual_NOS1; KEGG hsa:4842; GeneID 4842; OMIM:163731; Ensembl ENSG00000089250; UniProt P29475 NOS1; UniProt A0PJJ7; UniProt B3VK56; UniProt B4DG68. Original Kegg Entry Description for “NOS1, IHPS1, N-NOS, NC-NOS, NOS, bNOS, nNOS”: nitric oxide synthase 1 (neuronal)
- Arachidonate: symbol qual_Arachidonate; KEGG C00219; CHEBI:15843. Original Kegg Entry cis-5,8,11,14-Eicosatetraenoic acid All given names: (5Z,8Z,11Z,14Z)-Icosatetraenoic acid Arachidonate Arachidonic acid cis-5,8,11,14-Eicosatetraenoic acid Formula: C20H32O2
- NO: symbol qual_NO; KEGG C00533; CHEBI:16480. Original Kegg Entry Nitrogen monoxide All given names: Nitric oxide NO Nitrogen monoxide Formula: NO
- 1,2-Diacylglycerol: symbol qual_SId_2Diacylglycerol; KEGG C00641; CHEBI:17815. Original Kegg Entry L-1,2-Diacylglycerol All given names: 1,2-Diacyl-sn-glycerol 1,2-Diacylglycerol L-1,2-Diacylglycerol Formula: C5H6O5R2
- Ins(1,4,5)P3: symbol qual_Ins145P3; KEGG C01245; CHEBI:16595. Original Kegg Entry Ins(1,4,5)P3 All given names: D-myo-Inositol 1,4,5-trisphosphate 1D-myo-Inositol 1,4,5-trisphosphate Inositol 1,4,5-trisphosphate Ins(1,4,5)P3 Formula: C6H15O15P3
- GRM: symbol qual_GRM; KEGG hsa:2911; KEGG hsa:2915; GeneID 2911; GeneID 2915; OMIM:604473; OMIM:604102; Ensembl ENSG00000152822; Ensembl ENSG00000168959. Original Kegg Entry Description for “GRM1, GPRC1A, GRM1A, MGLUR1, MGLUR1A, mGlu1”: glutamate receptor, metabotropic 1 Description for “GRM5, GPRC1E, MGLUR5, mGlu5”: glutamate receptor, metabotropic 5
- Na+: symbol qual_Na; KEGG C01330; CHEBI:29101. Original Kegg Entry Sodium ion All given names: Sodium cation Na+ Sodium(1+) Sodium ion Formula: Na
- Glutamate: symbol qual_Glutamate; KEGG C00025; CHEBI:16015. Original Kegg Entry Glutamate All given names: L-Glutamate L-Glutamic acid L-Glutaminic acid Glutamate Formula: C5H9NO4
- PRKC: symbol qual_PRKC; KEGG hsa:5578; KEGG hsa:5579; KEGG hsa:5582; GeneID 5578; GeneID 5579; GeneID 5582; OMIM:176960; OMIM:176970. Original Kegg Entry Description for “PRKCA, AAG6, MGC129900, MGC129901, PKC-alpha, PKCA, PRKACA”: protein kinase C, alpha Description for “PRKCB, MGC41878, PKC-beta, PKCB, PRKCB1, PRKCB2”: protein kinase C, beta Description for “PRKCG, MGC57564, PKC-gamma, PKCC, PKCG, SCA14”: protein kinase C, gamma (EC:2.7.11.13)
- cGMP: symbol qual_cGMP; KEGG C00942; CHEBI:16356. Original Kegg Entry cGMP All given names: 3',5'-Cyclic GMP Guanosine 3',5'-cyclic monophosphate Guanosine 3',5'-cyclic phosphate Cyclic GMP cGMP Formula: C10H12N5O7P
- IGF1R: symbol qual_IGF1R; KEGG hsa:3480; GeneID 3480; OMIM:147370; Ensembl ENSG00000140443; UniProt P08069 IGF1R; hgnc HGNC:5465; EC 2.7.10.1. Original Kegg Entry Description for “IGF1R, CD221, IGFIR, IGFR, JTK13, MGC142170, MGC142172, MGC18216”: insulin-like growth factor 1 receptor
- CRHR1: symbol qual_CRHR1; KEGG hsa:1394; GeneID 1394; OMIM:122561; Ensembl ENSG00000120088; UniProt P34998 CRHR1; hgnc HGNC:2357. Original Kegg Entry Description for “CRHR1, CRF-R, CRF-R-1, CRF-R1, CRF1, CRFR-1, CRFR1, CRH-R-1, CRH-R1, CRH-R1h, CRHR, CRHR1L, CRHR1f”: corticotropin releasing hormone receptor 1
- Ca2+: symbol qual_Ca2; KEGG C00076; CHEBI:29108. Original Kegg Entry Calcium ion All given names: Calcium cation Ca2+ Calcium(2+) Calcium ion Formula: Ca
- Diglyceride: symbol qual_Diglyceride; KEGG C00165; CHEBI:18035. Original Kegg Entry Diglyceride All given names: Diacylglycerol Diglyceride Formula: C5H6O5R2
- CRH: symbol qual_CRH; KEGG hsa:1392; GeneID 1392; OMIM:122560; Ensembl ENSG00000147571; UniProt P06850 CRH; hgnc HGNC:2355. Original Kegg Entry Description for “CRH, CRF”: corticotropin releasing hormone
- IGF1: symbol qual_IGF1; KEGG hsa:3479; GeneID 3479; OMIM:147440; Ensembl ENSG00000017427; UniProt P05019 IGF1; UniProt Q59GC5; UniProt Q5U743; UniProt E9PD02 IGF1. Original Kegg Entry Description for “IGF1, IGF-I, IGF1A, IGFI”: insulin-like growth factor 1 (somatomedin C)
- GUCY1: symbol qual_GUCY1; KEGG hsa:2977; KEGG hsa:2982; KEGG hsa:2983; GeneID 2977; GeneID 2982; GeneID 2983; OMIM:601244; OMIM:139396. Original Kegg Entry Description for “GUCY1A2, GC-SA2, GUC1A2”: guanylate cyclase 1, soluble, alpha 2 (EC:4.6.1.2) Description for “GUCY1A3, GC-SA3, GUC1A3, GUCA3, GUCSA3, GUCY1A1”: guanylate cyclase 1, soluble, alpha 3 (EC:4.6.1.2) Description for “GUCY1B3, GC-S-beta-1, GC-SB3, GUC1B3, GUCB3, GUCSB3, GUCY1B1”: guanylate cyclase 1, soluble, beta 3 (EC:4.6.1.2)
- GRID2: symbol qual_GRID2; KEGG hsa:2895; GeneID 2895; OMIM:602368; Ensembl ENSG00000152208; UniProt O43424 GRID2; hgnc HGNC:4576. Original Kegg Entry Description for “GRID2, MGC117022, MGC117023, MGC117024”: glutamate receptor, ionotropic, delta 2
- PRKG: symbol qual_PRKG; KEGG hsa:5592; KEGG hsa:5593; GeneID 5592; GeneID 5593; OMIM:176894; OMIM:601591; Ensembl ENSG00000185532; Ensembl ENSG00000138669. Original Kegg Entry Description for “PRKG1, 1, DKFZp686K042, FLJ36117, MGC71944, PKG, PRKG1B, PRKGR1B, cGK, cGK_1, cGK1, cGKI, cGKI-BETA, cGKI-alpha”: protein kinase, cGMP-dependent, type I (EC:2.7.11.12) Description for “PRKG2, PRKGR2, cGKII”: protein kinase, cGMP-dependent, type II (EC:2.7.11.12)
- CACNA1A: symbol qual_CACNA1A; KEGG hsa:773; GeneID 773; OMIM:601011; Ensembl ENSG00000141837; UniProt O00555 CACNA1A; UniProt Q9NS88 CACNA1A; UniProt B5TYJ1; hgnc HGNC:1388. Original Kegg Entry Description for “CACNA1A, APCA, BI, CACNL1A4, CAV2.1, EA2, FHM, HPCA, MHP, MHP1, SCA6”: calcium channel, voltage-dependent, P/Q type, alpha 1A subunit
- PPP1R17: symbol qual_PPP1R17; KEGG hsa:10842; GeneID 10842; OMIM:604088; Ensembl ENSG00000106341; UniProt O96001 PPP1R17; UniProt B4DE58 PPP1R17; hgnc HGNC:16973. Original Kegg Entry Description for “PPP1R17, C7orf16, GSBS”: protein phosphatase 1, regulatory subunit 17
- MAPK: symbol qual_MAPK; KEGG hsa:5594; KEGG hsa:5595; GeneID 5594; GeneID 5595; OMIM:176948; OMIM:601795; Ensembl ENSG00000100030; Ensembl ENSG00000102882. Original Kegg Entry Description for “MAPK1, ERK, ERK2, ERT1, MAPK2, P42MAPK, PRKM1, PRKM2, p38, p40, p41, p41mapk”: mitogen-activated protein kinase 1 Description for “MAPK3, ERK-1, ERK1, ERT2, HS44KDAP, HUMKER1A, MGC20180, P44ERK1, P44MAPK, PRKM3, p44-ERK1, p44-MAPK”: mitogen-activated protein kinase 3
- MAP2K: symbol qual_MAP2K; KEGG hsa:5604; KEGG hsa:5605; GeneID 5604; GeneID 5605; OMIM:176872; OMIM:601263; Ensembl ENSG00000169032; Ensembl ENSG00000126934. Original Kegg Entry Description for “MAP2K1, MAPKK1, MEK1, MKK1, PRKMK1”: mitogen-activated protein kinase kinase 1 (EC:2.7.12.2) Description for “MAP2K2, FLJ26075, MAPKK2, MEK2, MKK2, PRKMK2”: mitogen-activated protein kinase kinase 2 (EC:2.7.12.2)
- BRAF: symbol qual_BRAF; KEGG hsa:369; KEGG hsa:5894; KEGG hsa:673; GeneID 369; GeneID 5894; GeneID 673; OMIM:311010; OMIM:164760. Original Kegg Entry Description for “ARAF, A-RAF, ARAF1, PKS2, RAFA1”: v-raf murine sarcoma 3611 viral oncogene homolog (EC:2.7.11.1) Description for “RAF1, CRAF, NS5, Raf-1, c-Raf”: v-raf-1 murine leukemia viral oncogene homolog 1 Description for “BRAF, B-RAF1, BRAF1, FLJ95109, MGC126806, MGC138284, NS7, RAFB1”: v-raf murine sarcoma viral oncogene homolog B1 (EC:2.7.11.1)
- NRAS: symbol qual_NRAS; KEGG hsa:3265; KEGG hsa:3845; KEGG hsa:4893; GeneID 3265; GeneID 3845; GeneID 4893; OMIM:190020; OMIM:190070. Original Kegg Entry Description for “HRAS, C-BAS/HAS, C-H-RAS, C-HA-RAS1, CTLO, H-RASIDX, HAMSV, HRAS1, K-RAS, N-RAS, RASH1”: v-Ha-ras Harvey rat sarcoma viral oncogene homolog Description for “KRAS, C-K-RAS, K-RAS2A, K-RAS2B, K-RAS4A, K-RAS4B, KI-RAS, KRAS1, KRAS2, NS, NS3, RASK2”: v-Ki-ras2 Kirsten rat sarcoma viral oncogene homolog Description for “NRAS, ALPS4, N-ras, NRAS1, NS6”: neuroblastoma RAS viral (v-ras) oncogene homolog
- PPP2: symbol qual_PPP2; KEGG hsa:5515; KEGG hsa:5516; KEGG hsa:5518; KEGG hsa:5519; GeneID 5515; GeneID 5516; GeneID 5518; GeneID 5519. Original Kegg Entry Description for “PPP2CA, PP2Ac, PP2CA, PP2Calpha, RP-C”: protein phosphatase 2, catalytic subunit, alpha isozyme (EC:3.1.3.16) Description for “PPP2CB, PP2Abeta, PP2CB”: protein phosphatase 2, catalytic subunit, beta isozyme (EC:3.1.3.16) Description for “PPP2R1A, MGC786, PP2A-Aalpha, PP2AAALPHA, PR65A”: protein phosphatase 2, regulatory subunit A, alpha (EC:3.1.3.16) Description for “PPP2R1B, MGC26454, PP2A-Abeta, PR65B”: protein phosphatase 2, regulatory subunit A, beta (EC:3.1.3.16)
- LYN: symbol qual_LYN; KEGG hsa:4067; GeneID 4067; OMIM:165120; Ensembl ENSG00000254087; UniProt P07948 LYN; UniProt Q6NUK7; UniProt A8K379; hgnc HGNC:6735. Original Kegg Entry Description for “LYN, FLJ26625, JTK8”: v-yes-1 Yamaguchi sarcoma viral related oncogene homolog (EC:2.7.10.2)
- ITPR: symbol qual_ITPR; KEGG hsa:3708; KEGG hsa:3709; KEGG hsa:3710; GeneID 3708; GeneID 3709; GeneID 3710; OMIM:147265; OMIM:600144. Original Kegg Entry Description for “ITPR1, DKFZp313E1334, DKFZp313N1434, INSP3R1, IP3R, IP3R1, SCA15, SCA16”: inositol 1,4,5-trisphosphate receptor, type 1 Description for “ITPR2, IP3R2”: inositol 1,4,5-trisphosphate receptor, type 2 Description for “ITPR3, FLJ36205, IP3R, IP3R3”: inositol 1,4,5-trisphosphate receptor, type 3
- Calcium signaling pathway: symbol qual_Calcium_signaling_pathway; KEGG hsa04020; GO:0019722. Original Kegg Entry Calcium signaling pathway - Homo sapiens (human)
- Glutamatergic synapse: symbol qual_Glutamatergic_synapse; KEGG hsa04724; GO:0051966. Original Kegg Entry Glutamatergic synapse - Homo sapiens (human)

Logical rules
- Glutamate: 
   inputs: GRID2 (regulates)
- Glutamate: 
   inputs: GRM (regulates)
- Glutamate: 
   inputs: GRIA (regulates)
- Glutamate: 
   inputs: GRIA (regulates)
- Glutamate: 
   inputs: GRM (regulates)
- GUCY1: 
   inputs: NOS1 (regulates)
- PRKG: 
   inputs: GUCY1 (regulates)
- PRKC: 
   inputs: PLA2G10 (regulates)
- PRKC: 
   inputs: PLCB (regulates)
- ITPR: 
   inputs: PLCB (regulates)
- CACNA1A: 
   inputs: PRKC (regulates)
- Ca2+: 
   inputs: CACNA1A (regulates)
- Ca2+: 
   inputs: RYR1 (regulates)
- CACNA1A: 
   inputs: RYR1 (regulates)
- ITPR: 
   inputs: PLCB (regulates)
- PRKC: 
   inputs: PLCB (regulates)
- PRKC: 
   inputs: PLA2G10 (regulates)
- NRAS: 
   inputs: NOS1 (regulates)
- PPP1R17: 
   inputs: PRKG (activates)
- BRAF: 
   inputs: NRAS (activates)
- MAP2K: 
   inputs: BRAF (activates)
- MAPK: 
   inputs: MAP2K (activates)
- GNA (qual_GNA_1): 
   inputs: GRM (activates)
- PLA2G10: 
   inputs: GNA (qual_GNA_1) (activates)
- PLA2G10: 
   inputs: MAPK (activates)
- GNA (qual_GNA): 
   inputs: GRM (activates)
- PLCB: 
   inputs: GNA (qual_GNA) (activates)
- LYN: 
   inputs: GRIA (activates)
- PRKC: 
   inputs: LYN (activates)
- GNA (qual_GNA): 
   inputs: GRM (activates)
- PLCB: 
   inputs: GNA (qual_GNA) (activates)
- GNA (qual_GNA_1): 
   inputs: GRM (activates)
- PLA2G10: 
   inputs: GNA (qual_GNA_1) (activates)
- CRHR1: 
   inputs: CRH (activates)
- GNA (qual_GNA_1): 
   inputs: CRHR1 (activates)
- IGF1R: 
   inputs: IGF1 (activates)
- GNA (qual_GNA_1): 
   inputs: IGF1R (activates)
- PPP2: 
   inputs: PPP1R17 (inhibits)
- MAP2K: 
   inputs: PPP2 (inhibits)
- MAPK: 
   inputs: PPP2 (inhibits)
- PRKC: 
   inputs: PPP2 (inhibits)